MNXR148535: N5-Acyl-L-ornithine-ester hydrolase

Reaction: Alcohol (MNXM730847) + an N(5)-acyl-L-ornithine (MNXM96371) = an N(5)-acyl-L-ornithine ester (MNXM7581) + H2O (WATER)
Not balanced or not checked.
Compounds:
- Alcohol (MNXM730847; seedM:cpd00057), HO*, charge 0, SMILES [*]O[H]
- an N(5)-acyl-L-ornithine (MNXM96371; chebi:58111), C6H11N2O3*, charge 0, SMILES [*]C(=O)NCCC[C@H]([NH3+])C(=O)[O-]
- an N(5)-acyl-L-ornithine ester (MNXM7581; chebi:83412), C6H11N2O3*2, charge 1, SMILES [*]OC(=O)[C@@H]([NH3+])CCCNC([*])=O
- H2O (WATER; mnx:WATER), H2O, charge 0, SMILES [H]O[H]
EC numbers: 3.1.1.48 (fusarinine-C ornithinesterase)

The same reaction in each source database:
- ModelSEED rxn06573 (N5-Acyl-L-ornithine-ester hydrolase; R04070): H2O + N5-Acyl-L-ornithine ester = Alcohol + H+ + N5-Acyl-L-ornithine
